Phenanthrene (fungal 9R,10R) degradation pathway (EAWAG Biocatalysis/Biodegradation Database)

Polycyclic aromatic hydrocarbons (PAHs), such as phenanthrene are commonly found as pollutants in soils, estuarine waters and sediments, and other terrestrial and aquatic sites. Phenanthrene has been shown to be toxic to marine diatoms, gastropods, mussels, crustaceans, and fish. Phenanthrene has a fused-ring structure resembling higher molecular weight carcinogenic PAHs, and has received interest as a useful model PAH for mammalian and fungal studies.
In general, bacteria that utilize phenanthrene as the sole source of carbon and energy oxidize it via a dioxygenase primarily in the "bay-region" to form a phenanthrene cis-dihydrodiol. In contrast to these bacteria, Streptomyces flavovirens and the marine cyanobacterium Agmenellum quadruplicatum metabolize phenanthrene in the "K-region", mainly to phenanthrene trans-9,10- dihydrodiol with a 9S,10S absolute configuration similar to that produced by mammalian enzymes.
Besides the bacterial metabolic pathways of phenanthrene , fungi are also able to biotransform phenanthrene. Unlike bacteria, fungi do not utilize phenanthrene as the sole source of carbon and energy but, instead cometabolize the PAH to hydroxylated products. Many nonligninolytic fungi metabolize phenanthrene in a highly redio- and stereoselective manner, via cytochrome P-450 monooxygenase and epoxide hydrolase, to form phenanthrene trans-1,2-, trans-3,4, and trans-9,10-dihydrodiol; 1-, 2-, 3-, 4-, and 9-phenanthrols; and sulfate, glucoside, and glucuronide conjugates of primary metabolites. The fungi are known to biotransform phenanthrene to trans-dihydrodiol metabolites that are generally the mirror images of the corresponding trans-dihydrodiols obtained from rat liver microsomes. Although the 1,2-, 3,4-position ("bay-region") of phenanthrene is the main site of enzymatic attack, fungi are also able to transform phenanthrene at the 9,10-position ( "K-region"), which is a major site of mammalian enzymatic attack. The metabolic pathways and biochemical reaction mechanisms for the biotransformation of phenanthrene by these fungi closely resemble phase I (oxidation) and subsequent phase II (conjugation) metabolic pathways documented for terrestrial and aquatic animals. Cytochrome P-450, epoxide hydrolase, UDP-glucuronyltransferase, glycosyltransferase, and aryl-sulfotransferase activities have been demonstrated to be involved in the oxidation and subsequent conjugation of phenanthrene.
1-phenanthryl-beta-D-glucopyranoside and a novel phenanthrene glucoside conjugate, 2-hydroxy-1-phenanthrylbeta- D-glucopyranoside were produced by C. elegans ATCC 9245. The possible mechanism could involve two intermediates: trans-1,2-dihydrodiol and its dehydrogenated product 1,2-dihydroxyphenanthrene. 1-methoxyphenanthrene was identified only in A. niger van Tieghem (strain b52, DSM 11167) via methylation (Thomas et al., 1997).
The five phenanthrols 1-, 2-, 3-, 4-, and 9-phenanthrol were most likely produced by rearrangement of the postulated arene oxides (reactions: A, H, B, C, and D). After oxidative step in reaction E, a ring cleavage reaction may be involved in the enzymatic attack at C-9 and C-10 positions of 9,10-phenanthrenequinone to form 2,2'-diphenate in reaction F and eventually CO2 by mineralization (reaction G). The enzyme catalyzed step F has not been identified.
The white rot fungus Pleurotus ostreatus produces trans-9R,10R-dihydrodiol phenanthrene as the principal enantiomer, which is different from that of the the principal eneantiomer produced by Phanerochaete chrysosporium. P. ostreatus can further cleave the aromatic ring and form 2,2'-diphenic acid and carbon dioxide. Ligninolytic Phanerochaete chrysosporium has been demonstrated to metabolize phenanthrene in a similar way to that of Pleurotus ostreatus (see: Phenanthrene (fungal 9S,10S) Pathway); however different enantiomers are produced in the first metabolic step in the two fungi.
The following is a text-format Phenanthrene pathway map. Organisms which can initiate the pathway are given, but other organisms may also carry out later steps. Follow the links for more information on compounds or reactions.
Organisms known to start this pathway: Aspergillus niger ATCC 6275; Cunninghamella elegans ATCC 9245; Pleurotus ostreatus; Syncephalastrum racemosum UT-70.

Reactions in order from the starting compound:
1. phenanthrene 1,2-monooxygenase (EC 1.14.13.-): Phenanthrene + O2 + NADH + H+ => Phenanthrene-1,2-oxide + H2O + NAD+; reference: Narro ML, Cerniglia CE, Van Baalen C, Gibson DT. Appl Environ Microbiol (1992) 58(4): 1351-9.
2. phenanthrene 9,10-monooxygenase (EC 1.14.13.-): Phenanthrene + O2 + NADH + H+ => Phenanthrene-9,10-oxide + H2O + NAD+; reference: Narro ML, Cerniglia CE, Van Baalen C, Gibson DT. Appl Environ Microbiol (1992) 58(4): 1351-9.
3. phenanthrene 3,4-monooxygenase (EC 1.14.13.-): Phenanthrene + O2 + NADH + H+ => Phenanthrene-3,4-oxide + H2O + NAD+; reference: Sutherland JB, Selby AL, Freeman JP, Evans FE, Cerniglia CE. Appl Environ Microbiol (1991) 57(11): 3310-6.
4. no enzyme named: Phenanthrene-1,2-oxide => 1-Phenanthrol; rule bt0257: Cyclic 1,2-epoxide to 1-Hydroxyaromatic; reference: Narro ML, Cerniglia CE, Van Baalen C, Gibson DT. Appl Environ Microbiol (1992) 58(4): 1351-9.
5. phenanthrene-1,2-epoxide hydrolase (EC 3.3.2.-): Phenanthrene-1,2-oxide + H2O => trans-1,2-Dihydrodiolphenanthrene; rule bt0050: Epoxide to Glycol; reference: Cerniglia CE, Yang SK. Appl Environ Microbiol (1984) 47(1): 119-24.
6. no enzyme named: Phenanthrene-1,2-oxide => 2-Phenanthrol; rule bt0257: Cyclic 1,2-epoxide to 1-Hydroxyaromatic; reference: Casillas RP, Crow SA Jr, Heinze TM, Deck J, Cerniglia CE. J Ind Microbiol (1996) 16(4): 205-15.
7. no enzyme named: Phenanthrene-9,10-oxide => 9-Phenanthrol; rule bt0257: Cyclic 1,2-epoxide to 1-Hydroxyaromatic; reference: Sutherland JB, Freeman JP, Selby AL, Fu PP, Miller DW, Cerniglia CE. Arch Microbiol (1990) 154(3): 260-6.
8. phenanthrene-9,10-epoxide hydrolase (9R,10R-forming) (EC 3.3.2.-): Phenanthrene-9,10-oxide + H2O => trans-9R,10R-Dihydrodiolphenanthrene; rule bt0050: Epoxide to Glycol; reference: Casillas RP, Crow SA Jr, Heinze TM, Deck J, Cerniglia CE. J Ind Microbiol (1996) 16(4): 205-15.
9. phenanthrene-3,4-epoxide hydrolase (EC 3.3.2.-): Phenanthrene-3,4-oxide + H2O => trans-3,4-Dihydrodiolphenanthrene; rule bt0050: Epoxide to Glycol; reference: Sutherland JB, Selby AL, Freeman JP, Evans FE, Cerniglia CE. Appl Environ Microbiol (1991) 57(11): 3310-6.
10. no enzyme named: Phenanthrene-3,4-oxide => 3-Phenanthrol; rule bt0257: Cyclic 1,2-epoxide to 1-Hydroxyaromatic; reference: Sutherland JB, Selby AL, Freeman JP, Evans FE, Cerniglia CE. Appl Environ Microbiol (1991) 57(11): 3310-6.
11. no enzyme named: Phenanthrene-3,4-oxide => 4-Phenanthrol; rule bt0257: Cyclic 1,2-epoxide to 1-Hydroxyaromatic; reference: Sutherland JB, Selby AL, Freeman JP, Evans FE, Cerniglia CE. Appl Environ Microbiol (1991) 57(11): 3310-6.
12. 1-phenanthrol methyltransferase (EC 2.1.1.-): 1-Phenanthrol + X-CH3 => 1-Methoxyphenanthrene + X; reference: Narro ML, Cerniglia CE, Van Baalen C, Gibson DT. Appl Environ Microbiol (1992) 58(4): 1351-9.
13. 1-phenanthrol sulfotransferase (EC 2.8.2.-): 1-Phenanthrol + X-SO3- => 1-Phenanthrylsulfate + HX; reference: Casillas RP, Crow SA Jr, Heinze TM, Deck J, Cerniglia CE. J Ind Microbiol (1996) 16(4): 205-15.
14. trans-1,2-dihydrodiolphenanthrene dehydrogenase (EC 1.3.1.-): trans-1,2-Dihydrodiolphenanthrene + NAD+ => 1,2-Dihydroxyphenanthrene + H+ + NADH; rule bt0255: vic-Dihydrodihydroxyaromatic to vic-Dihydroxyaromatic; reference: Casillas RP, Crow SA Jr, Heinze TM, Deck J, Cerniglia CE. J Ind Microbiol (1996) 16(4): 205-15.
15. 2-phenanthrol sulfotransferase (EC 2.8.2.-): 2-Phenanthrol + X-SO3- => 2-Phenanthrylsulfate + HX; reference: Casillas RP, Crow SA Jr, Heinze TM, Deck J, Cerniglia CE. J Ind Microbiol (1996) 16(4): 205-15.
16. 9-phenanthrol sulfotransferase (EC 2.8.2.-): 9-Phenanthrol + X-SO3- => 9-Phenanthrylsulfate + HX; reference: Casillas RP, Crow SA Jr, Heinze TM, Deck J, Cerniglia CE. J Ind Microbiol (1996) 16(4): 205-15.
17. 9-phenanthrol UDP-glucuronosyltransferase (EC 2.4.1.-): 9-Phenanthrol + UDP-glucuronate => 9-Phenanthryl-beta-D-glucuronide + UDP; reference: Casillas RP, Crow SA Jr, Heinze TM, Deck J, Cerniglia CE. J Ind Microbiol (1996) 16(4): 205-15.
18. no enzyme named: trans-9R,10R-Dihydrodiolphenanthrene + 2X-SO3- => Phenanthrene-9,10-dihydrodiolsulfate conjugate + 2HX; reference: Casillas RP, Crow SA Jr, Heinze TM, Deck J, Cerniglia CE. J Ind Microbiol (1996) 16(4): 205-15.
19. trans-9R,10R-dihydrodiolphenanthrene dehydrogenase (EC 1.3.1.-): trans-9R,10R-Dihydrodiolphenanthrene + NAD+ => 9,10-Dihydroxyphenanthrene + NADH + H+; rule bt0255: vic-Dihydrodihydroxyaromatic to vic-Dihydroxyaromatic; reference: Casillas RP, Crow SA Jr, Heinze TM, Deck J, Cerniglia CE. J Ind Microbiol (1996) 16(4): 205-15.
20. trans-3,4-dihydrodiolphenanthrene sulfotransferase (EC 2.8.2.-): trans-3,4-Dihydrodiolphenanthrene + 2X-SO3- => Phenanthrene-3,4-dihydrodiolsulfate conjugate + 2HX; reference: Casillas RP, Crow SA Jr, Heinze TM, Deck J, Cerniglia CE. J Ind Microbiol (1996) 16(4): 205-15.
21. no enzyme named: trans-3,4-Dihydrodiolphenanthrene => 3-Phenanthrol + H2O; reference: Sutherland JB, Selby AL, Freeman JP, Evans FE, Cerniglia CE. Appl Environ Microbiol (1991) 57(11): 3310-6.
22. no enzyme named: trans-3,4-Dihydrodiolphenanthrene => 4-Phenanthrol + H2O; reference: Sutherland JB, Selby AL, Freeman JP, Evans FE, Cerniglia CE. Appl Environ Microbiol (1991) 57(11): 3310-6.
23. 3-phenanthrol sulfotransferase (EC 2.8.2.-): 3-Phenanthrol + X-SO3- => 3-Phenanthrylsulfate + HX; reference: Casillas RP, Crow SA Jr, Heinze TM, Deck J, Cerniglia CE. J Ind Microbiol (1996) 16(4): 205-15.
24. 4-phenanthrol sulfotransferase (EC 2.8.2.-): 4-Phenanthrol + X-SO3- => 4-Phenanthrylsulfate + HX; reference: Casillas RP, Crow SA Jr, Heinze TM, Deck J, Cerniglia CE. J Ind Microbiol (1996) 16(4): 205-15.
25. 1,2-dihydroxyphenanthrene glycosyltransferase (EC 2.4.1.-): 1,2-Dihydroxyphenanthrene + UDPglucose => 2-Hydroxy-1-phenanthryl-beta-D-glucopyranoside + UDP; reference: Casillas RP, Crow SA Jr, Heinze TM, Deck J, Cerniglia CE. J Ind Microbiol (1996) 16(4): 205-15.
26. no enzyme named: 9,10-Dihydroxyphenanthrene + NAD(P)+ => 9,10-Phenanthrenequinone + NAD(P)H + H+; reference: Casillas RP, Crow SA Jr, Heinze TM, Deck J, Cerniglia CE. J Ind Microbiol (1996) 16(4): 205-15.
27. no enzyme named: 9,10-Phenanthrenequinone + H2O2 => 2,2'-Diphenate + 2H+; reference: Hammel KE, Gai WZ, Green B, Moen MA. Appl Environ Microbiol (1992) 58(6): 1832-8.
28. no enzyme named: 2,2'-Diphenate => Carbon Dioxide; reference: Hammel KE, Gai WZ, Green B, Moen MA. Appl Environ Microbiol (1992) 58(6): 1832-8.
Shares reactions with the pathways: Phenanthrene; Phenanthrene (fungal 9S,10S).

Text map:
           |--------------------------------------------------|                                  |----------------------|

                             Phenanthrene                                                               Phenanthrene
                     Pleurotus ostreatus
                   Syncephalastrum racemosum UT-70                                                           |
                  Cunninghamella elegans ATCC 9245                                                           |
                                  |                                                                          |
                                  |                                                                          | phenanthrene
             +--------------------+-------------------------+                                                | 9,10-
             |                    |                         |                                                | monooxygenase
             |                    |                         |                                                |
             | phenanthrene       | phenanthrene            | phenanthrene                                   v
             | 3,4-               | 9,10-                   | 1,2-                                     [Phenanthrene
             | monooxygenase      | monooxygenase           | monooxygenase                 +----------  9,10-oxide]
             |                    |                         |                               |                |
             v                    v                         v                               v                |
+----- [Phenanthrene-       [Phenanthrene- ----------+[Phenanthrene-                      to the             | phenanthrene
|        3,4-oxide] -----+    9,10-oxide]            |  1,2-oxide]  ------> Phenanthrene (bacterial) Pathway | 9,10-epoxide
|       /                |        |                  |      |                   and Phenanthrene fungal      | hydrolase
|      /                 |        |                  |      |                      (9S,10S)  Pathway         |
|      | phenanthrene    |        | phenanthrene     |      |                                                v
|      | 3,4-epoxide     |        | 9,10-epoxide     |      |                    only in                   trans-
|      | hydrolase       |        | hydrolase        |      |                   C. elegans           9R,10R-Dihydrodiol-
|      v                 |        |                  |      |                   ATCC 9245               phenanthrene
|    trans-              |        |                  |      +-----------------+--------------+               |
|3,4-Dihydrodiol-        |        v                  |      | C               |              |               |
| phenanthrene           |      trans-               |      v                 |              | phenanthrene  |
|  |   |                 | 9R,10R-Dihydrodiol-       |2-Phenanthrol           |              | 1,2-epoxide   | trans-
|  |   | trans-          |   phenanthrene            |      |                 |              | hydrolase     | 9R,10R-,
+--+   | 3,4-Dihydrodiol-|        |                  |      |                 |              |               | dihydrodiol
|      | phenanthrene    |        | trans-9R,10R-    |      | 2-phenanthrol   |              |               | phenanthrene
|      | sulfotransferase|        | dihydrodiol-     |      | sulfotransferase|              v               | dehydrogenase
|      |                 |        | phenanthrene     |      |                 |           [trans-            |
|      v                 |        | sulfotransferase |      |                 |       1,2-Dihydrodiol-       |
| Phenanthrene           |        v                  |      |                 |      +-phenanthrene]         v
|3,4-dihydrodiol-        |   Phenanthrene            |      v                 |      |       |       [9,10-Dihydroxy-
|   sulfate              | 9,10-dihydrodiol-         |2-Phenanthryl-          |      v       | trans-  phenanthrene]
|  conjugate             |     sulfate               |   sulfate              |    to the    | 1,2-          |
|                        |    conjugate              |                        | Phenanthrene | dihydrodiol   |
|                        |                           |                        |    fungal    | phenanthrene  |
|        +---------------+------+                    +-->       to the        |   (9S,10S)   | dehydrogenase | E
|        |                      |                    |       Phenanthrene     |    Pathway   |               |
|        | A                    | H                  |   (bacterial) Pathway  |              |               |
|        |                      |                    | and Phenanthrene fungal|       [1,2-Dihydroxy-        |
|        v                      v                    |    (9S,10S)  Pathway   |        phenanthrene]         |
|  3-Phenanthrol          4-Phenanthrol              |            ^           |              |               v
|        |                      |                    | B          |           |              |      [9,10-Phenanthrene-
|        |                      |                    |            |           |              |            quinone]      -->  to the
|        | 3-phenanthrol        | 4-phenanthrol      |            |           |              | 1,2-dihydroxy-|             Phenanthrene
|        | sulfotransferase     | sulfotransferase   |            |           |              | phenanthrene  |                fungal
|        |                      |                    v            |           |              | glycosyl-     v F             (9S,10S)
|        |                      |              9-Phenanthrol -----+           |              | transferase   |                Pathway
|        |                      |                    |            |           |              |               |                   ^
|        v                      v                    |            |           |              |               v                   |
|  3-Phenanthryl-         4-Phenanthryl-             |            |           |              |         2,2'-Diphenate  ----------+
|     sulfate                sulfate                 |            |           | D            |               |
|                                                    |            |           |              |               |
+-----+                               9-phenanthrol  |            |           |              |               |
      |                            sulfotransferase  |            |           |              v               v G
      |           9-Phenanthryl- <-------------------+            +--- [1-Phenanthrol]   2-Hydroxy-          |
      |              sulfate                         |                        |        1-phenanthryl-        |
      |                               9-phenanthrol  |                        |           beta-D-            |
      v                +          UDP-glucuronosyl-  |                        |       glucopyranoside        v
    to the                              transferase  |                        |                             CO2
 Phenanthrene     9-Phenanthryl- <-------------------+                        |
    fungal      beta-D-glucuronide                                            |
   (9S,10S)                                                                   |
   Pathway                                                                    |
                                                                              |
                                                                              |
                                                                1-phenanthrol |
                                                          glycosyltransferase |
                                            1-Phenanthryl- <------------------+
                                                 beta-                        |
                                           D-glucopyranoside                  |
                                                                              |
                                                  +             1-phenanthrol |
                                                             sulfotransferase |
                                            1-Phenanthryl-  <-----------------+
                                               sulfate                        |
                                                                              |
                                                                              |
                                                                1-phenanthrol |
                                                            methyltransferase |
                                      1-methoxy- <----------------------------+
                                     phenanthrene  only in A.niger van Tieghem
                                                    (strain b52, DSM 11167)